la-related protein 1
KEGG ortholog K18757
Symbol: LARP1

Functional classification:
KEGG Orthology (KO) > Brite Hierarchies > Protein families: genetic information processing > Messenger RNA biogenesis
Messenger RNA biogenesis > Eukaryotic type > mRNA surveillance and transport factors > mRNA cycle factors > Common to processing body (P body) and stress granule

Genes in model organisms:
Homo sapiens (human): LARP1, LARP1B
Mus musculus (house mouse): Larp1b, Larp1
Drosophila melanogaster (fruit fly): larp
Caenorhabditis elegans (nematode): larp-1
Saccharomyces cerevisiae (budding yeast): SRO9, SLF1
Arabidopsis thaliana (thale cress): LARP1c, LARP1a, LARP1b
Rattus norvegicus (rat): Larp1
Danio rerio (zebrafish): larp1, larp1b
Schizosaccharomyces pombe (fission yeast): slr1
Oryza sativa japonica (Japanese rice): 4324370, 4331669, 4334857, 4347728

Cross-references:
COG: COG5193

References:
Aoki K et al. LARP1 specifically recognizes the 3' terminus of poly(A) mRNA. FEBS Lett 587:2173-8 (2013) doi:10.1016/j.febslet.2013.05.035
